Pathway figure: Signaling pathways involved in the inhibition of apoptosis by Apicomplexan protozoa
Paper: Inhibition of Cell Apoptosis by Apicomplexan Protozoa–Host Interaction in the Early Stage of Infection. Liyin Lian, et al. Animals (Basel). 2023 Dec;13(24). PMC10740567, F1
Candidate Homo sapiens genes, from OCR of the figure and alias matching: TNF, TRADD, TRAF2, FADD, BID, EGFR, STAT3, APAF1, BAX

Caption: Signaling pathways involved in the inhibition of apoptosis by Apicomplexan protozoa. Schematic representation of the proposed apoptosis inhibition mechanisms of Apicomplexan protozoa in host cells. In this model, Apicomplexan protozoa inhibit EGFR, Jun N-terminal kinase (JNK), and p38 phosphorylation (proapoptotic mechanisms) signaling pathway, while activating phosphatidylinositol 3-kinase (PI3K)/Akt (antiapoptotic mechanisms). FADD, Fas-associating protein with a novel death domain; TRADD, TNF receptor-associated death domain; STAT3, signal transducer and activator of transcription 3; NF-κB, nuclear factor kappa-light-chain-enhancer of activated B cells; MMP, mitochondrial membrane potential; APAF-1, apoptotic protease activating factor-1; GPCR, G protein-coupled receptor
